# IscR regulon

Organism: Methylophilales bacterium HTCC2181
Source: RegPrecise 3
Regulator type: Transcription factor
Regulation mode: activator (repressor)
Size: 9 genes in 2 operons
Method: comparative genomics reconstruction; positions are relative to the first gene's start codon

Regulated operons:
Operon cysE
  Site: ATACTTGAGTTATTTACTCAGGATT at -84 (score 6)
  cysE (MB2181_02935): Serine acetyltransferase (EC 2.3.1.30)
Operon iscR-iscS1-iscS2-iscU-iscA-hscB-hscA-fdx
  Site: ATACTTGATAGTTTTAGTCAAGTAT at -58 (score 5.6)
  iscR (MB2181_02930): Iron-sulfur cluster regulator IscR
  iscS1 (MB2181_02925): Cysteine desulfurase (EC 2.8.1.7), IscS subfamily
  iscS2 (MB2181_02920): Cysteine desulfurase (EC 2.8.1.7), IscS subfamily
  iscU (MB2181_02915): Iron-sulfur cluster assembly scaffold protein IscU
  iscA (MB2181_02910): Iron binding protein IscA for iron-sulfur cluster assembly
  hscB (MB2181_02905): Chaperone protein HscB
  hscA (MB2181_02900): Chaperone protein HscA
  fdx (MB2181_02895): ferredoxin, 2Fe-2S type, ISC system

Biological process: Iron-sulfur cluster biogenesis
Effector: Iron-sulfur cluster redox state
Regulator family: Rrf2
Regulator locus tag: MB2181_02930
Regulog: IscR - Various betaproteobacteria
